NOVEL VIP SIGNALING PATHWAY IN T CELLS cAMP→ Protein Tyrosine Phosphatase (SHP-2?)→JAK2/STAT4→Th1 differentiation
A NOVEL VIP SIGNALING PATHWAY IN T CELLS cAMP→ Protein Tyrosine Phosphatase (SHP-2?)→JAK2/STAT4→Th1 differentiation. Li Liu, et al. Peptides. ;28(9):1814-1824. PMC2093951, Fig. 9

VIP acting through the VPAC1/2/ receptors activates adenylate cyclase resulting in the activation of PKA. PKA phosphorylates SHP-2, a protein tyrosine phosphatase which in turn acts on Jak2 and possibly directly on STAT4. Dephosphorylation of Jak2 and STAT4 interrupts the IL-12 signaling pathway and prevents the expression of genes involved in Th1 differentiation and function.

Possible Homo sapiens genes, matched automatically to the figure's text: VIP, IL12RB2, IL12RB1, TYK2
